Type: complex
Organism: Homo sapiens

Targets:
- [this complex] up-regulates Epigenetic_regulation (phenotype) (indirect). PMID 25195934

Regulator: Brain-specific SWI/SNF SMARCA2 variant
Identifier: SIGNOR-C485
Members: ARID1A, ACTL6B, SMARCA2, ACTB, SMARCB1, SMARCC2, SMARCD2, SMARCE1